Reaction: dimethylallyl diphosphate + 1,4-dihydroxy-2-naphthoate = alizarin
Not balanced or not checked.

The same reaction in each source database:
- ModelSEED: DMAPP + 1-4-Dihydroxy-2-naphthoate = Alizarin

Names: RXN-9105.c

Source identifiers: ModelSEED rxn25376
MetaNetX MNXR177415
